ent-copalyl diphosphate = (Z)-biformene + diphosphate
Rhea reaction RHEA:40003

Left side:
- ent-copalyl diphosphate [5β,9α,10α-labda-8(20),13-dien-15-yl diphosphate(3−)]: CHEBI:58553; formula C20H33O7P2, charge -3; SMILES C=C1CC[C@@H]2C(C)(C)CCC[C@@]2(C)[C@@H]1CC/C(C)=C/COP(=O)([O-])OP(=O)([O-])[O-]
Right side:
- (Z)-biformene: CHEBI:64282; formula C20H32, charge 0; SMILES C=C/C(C)=C\C[C@@H]1C(=C)CC[C@@H]2C(C)(C)CCC[C@@]12C
- diphosphate [diphosphate(3−)]: CHEBI:33019; formula HO7P2, charge -3; SMILES O=P([O-])([O-])OP(=O)([O-])O
Reaction SMILES (left to right): [H][C@]12CCC(=C)[C@@H](CC/C(C)=C/COP(=O)([O-])OP(=O)([O-])[O-])[C@]1(C)CCCC2(C)C>>[H][C@@]1(C/C=C(/C)C=C)C(=C)CC[C@]2([H])C(C)(C)CCC[C@@]12C.O=P([O-])([O-])OP(=O)([O-])O
Status: approved, chemically balanced.
Cross-references: MetaCyc RXN-12985
Comment: Published in: Nakano, C., Hoshino, T., Sato, T., Toyomasu, T., Dairi, T. and Sassa, T. Substrate specificity of the CYC2 enzyme from Kitasatospora griseola: production of sclarene, biformene and novel bicyclic diterpenes by the enzymatic reactions of labdane- and halimane-type diterpene diphosphates. Tetrahedron Lett. 51 (2010) 125-128.
